Organism: Homo sapiens
Type: enzyme
EC: 2.7.9.3
General function: Involved in catalytic activity
Specific function: Synthesizes selenophosphate from selenide and ATP.
Domains: AIRS (PF00586), AIRS_C (PF02769)

Reactions
Adenosine triphosphate + Hydrogen selenide + Water = Adenosine monophosphate + Phosphoroselenoic acid + Phosphate (experimental data; R03595)

Associated metabolites
Hydrogen selenide; Adenosine monophosphate; Adenosine triphosphate; Phosphate; Water; Phosphoroselenoic acid; Selenium; Selenocysteine

Pathways
Selenocompound metabolism (map00450); Selenocompound metabolism (map00450)

Gene Ontology
Biological process: selenocysteine biosynthetic process
Function: binding; catalytic activity; transferase activity; transferase activity, transferring phosphorus-containing groups; kinase activity; nucleoside binding; purine nucleoside binding; adenyl nucleotide binding; adenyl ribonucleotide binding; atp binding; selenide, water dikinase activity
Molecular function: ATP binding; selenide, water dikinase activity

References
PMID 15489334, PMID 19413330, PMID 15616553, PMID 7588067, PMID 8986768

Protein: Selenide, water dikinase 2 (gene SEPHS2, UniProt Q99611, HMDBP00658, locus 16p11.2); also called Selenium donor protein 2, Selenophosphate synthase 2